CERS6 (Homo sapiens): relations recorded in Comparative Toxicogenomics Database
Gene-to-gene relations here were derived automatically, often by joining two papers through a shared chemical. They need not mean that one gene acts on the other.

CERS6 controls expression of ABCB1.
CERS6 has its expression controlled by ESR2 [PMID 19059307].
CERS6 has its state changed by AQP7 [PMID 11972053, 32406909]; AQP9 [PMID 11972053, 19341753, 32406909]; AS3MT [PMID 28537708, 32406909]; CTSL [PMID 23968587, 32406909]; GSTO1 [PMID 16930657, 32406909]; PNP [PMID 12928150, 19248796, 32406909]; SLCO1B1 [PMID 16479312, 32406909].
CERS6 is affected by 17beta-estradiol [PMID 14699072, 23557687, 31614463]; 2,3,7,8-tetrachlorodibenzodioxine [PMID 17101203]; Delta(9)-tetrahydrocannabinol [PMID 27635674]; FR900359 [PMID 37730182]; Lactic Acid [PMID 30851411]; N(alpha)-methyl-L-tryptophan [PMID 22595364, 31054353]; N-benzyloxycarbonyl-L-leucyl-L-leucyl-L-leucinal [PMID 34915026]; Nicotine [PMID 28065790]; Resveratrol [PMID 20401667]; Zinc deficiency [PMID 18593933]; acrylamide [PMID 32763439]; aflatoxin B1 [PMID 21641981, 27153756]; aristolochic acid A [PMID 33212167]; arsenite(3-) [PMID 32406909]; benzo[a]pyrene [PMID 19770486, 20064835, 20106945, 21632981, 27901495]; bisphenol A [PMID 29275510, 31601247]; bortezomib [PMID 34915026]; carcinogenic agent [PMID 22269147]; chloropicrin [PMID 26352163]; cisplatin [PMID 19561079, 27392435]; doxorubicin [PMID 29803840]; flavouring agent [PMID 28065790]; fulvestrant [PMID 31601247]; gallic acid [PMID 34408198]; geldanamycin [PMID 26705709].
CERS6 is affected by glycerol [PMID 28065790]; leflunomide [PMID 28988120]; methylmercury chloride [PMID 28001369]; mutagen [PMID 22269147]; nickel sulfate [PMID 22714537]; paracetamol [PMID 21420995, 33387578]; perfluorononanoic acid [PMID 32588087]; progesterone [PMID 20864642]; propane-1,2-diol [PMID 28065790]; raloxifene hydrochloride [PMID 19059307]; silicon dioxide [PMID 25351596]; sodium arsenite [PMID 28595984, 34032870]; tamoxifen [PMID 14699072, 19059307]; temozolomide [PMID 31758290]; trichostatin A [PMID 24935251]; urethane [PMID 28818685]; valproic acid [PMID 21427059, 24935251, 29154799].
CERS6 is in a complex with G3BP1.